Organism: Homo sapiens

Receptors in cell-cell communication lists:
1. ???: listed by Kirouac 2010

Ligand: Tumor necrosis factor (ligand) superfamily, member 12 (TNFSF12 / TWEAK)